Biosynthesis of HEx-tc3 terpene in Botrytis cinerea T4

Organism: Botrytis cinerea T4 (NCBI taxon 999810)
Biosynthetic class: terpene
Locus: FQ790293.1, positions 97750-131296
Annotation: completeness unknown, quality questionable.

Compounds
- HEx-tc3 terpene

Genes, in cluster order
- BofuT4_P106750.1 (CCD48291.1; 597 aa, + strand): similar to FAD binding domain-containing protein. predicted role: biosynthetic, additional
- BofuT4_P106760.1 (CCD48292.1; 292 aa, + strand): similar to aldo/keto reductase family oxidoreductase. predicted role: biosynthetic, additional
- BofuT4_P106770.1 (CCD48293.1; 546 aa, - strand): similar to cytochrome P450 monooxygenase. predicted role: biosynthetic, additional; domains p450
- BofuT4_P106780.1 (CCD48294.1; 326 aa, + strand): hypothetical protein
- BofuT4_uP106790.1 (CCD48295.1; 50 aa, - strand): predicted protein
- BofuT4_P106800.1 (CCD48296.1; 459 aa, - strand): hypothetical protein
- BofuT4_P106810.1 (CCD48297.1; 388 aa, + strand): hypothetical protein
- BofuT4_P106820.1 (CCD48298.1; 140 aa, + strand): hypothetical protein
- BofuT4_P106830.1 (CCD48299.1; 43 aa, - strand): hypothetical protein
- BofuT4_P106840.1 (CCD48300.1; 577 aa, + strand): similar to FAD/FMN-containing isoamyl alcohol oxidase MreA. predicted role: biosynthetic, additional
- BofuT4_P106850.1 (CCD48301.1; 166 aa, - strand): hypothetical protein
- BofuT4_uP106860.1 (CCD48302.1; 53 aa, - strand): hypothetical protein
- BofuT4_uP106870.1 (CCD48303.1; 85 aa, + strand): hypothetical protein
- BofuT4_P106880.1 (CCD48304.1; 355 aa, + strand): hypothetical protein. domain order oMT
- BofuT4_P106890.1 (CCD48305.1; 227 aa, - strand): similar to glutathione S-transferase. predicted role: biosynthetic, additional; domains GST_N_3
- BofuT4_P106900.1 (CCD48306.1; 354 aa, + strand): similar to D-isomer specific 2-hydroxyacid dehydrogenase. predicted role: biosynthetic, additional
- BofuT4_P106910.1 (CCD48307.1; 536 aa, - strand): predicted protein
- BofuT4_P106920.1 (CCD48308.1; 377 aa, - strand): hypothetical protein

References: PMID 29651464